MSH2-MSH6 complex

Organism: Homo sapiens

Subunits
DNA mismatch repair protein Msh2 (MSH2, UniProt P43246). Component of the post-replicative DNA mismatch repair system (MMR). Forms two different heterodimers: MutS alpha (MSH2-MSH6 heterodimer) and MutS beta (MSH2-MSH3 heterodimer) which binds to DNA mismatches thereby initiating DNA repair. When bound, heterodimers bend the DNA helix and shields approximately 20 base pairs. MutS alpha recognizes single base mismatches and dinucleotide insertion-deletion loops (IDL) in the DNA. MutS beta recognizes larger insertion-deletion loops up to 13 nucleotides long. After mismatch binding, MutS alpha or beta forms a ternary complex with the MutL alpha heterodimer, which is thought to be responsible for directing the downstream MMR events, including strand discrimination, excision, and resynthesis. ATP binding and hydrolysis play a pivotal role in mismatch repair functions. The ATPase activity associated with MutS alpha regulates binding similar to a molecular switch: mismatched DNA provokes ADP-->ATP exchange, resulting in a discernible conformational transition that converts MutS alpha into a sliding clamp capable of hydrolysis-independent diffusion along the DNA backbone. This transition is crucial for mismatch repair. MutS alpha may also play a role in DNA homologous recombination repair. In melanocytes may modulate both UV-B-induced cell cycle regulation and apoptosis.
DNA mismatch repair protein Msh6 (MSH6, UniProt P52701). Component of the post-replicative DNA mismatch repair system (MMR). Heterodimerizes with MSH2 to form MutS alpha, which binds to DNA mismatches thereby initiating DNA repair. When bound, MutS alpha bends the DNA helix and shields approximately 20 base pairs, and recognizes single base mismatches and dinucleotide insertion-deletion loops (IDL) in the DNA. After mismatch binding, forms a ternary complex with the MutL alpha heterodimer, which is thought to be responsible for directing the downstream MMR events, including strand discrimination, excision, and resynthesis. ATP binding and hydrolysis play a pivotal role in mismatch repair functions. The ATPase activity associated with MutS alpha regulates binding similar to a molecular switch: mismatched DNA provokes ADP-->ATP exchange, resulting in a discernible conformational transition that converts MutS alpha into a sliding clamp capable of hydrolysis-independent diffusion along the DNA backbone. This transition is crucial for mismatch repair. MutS alpha may also play a role in DNA homologous recombination repair. Recruited on chromatin in G1 and early S phase via its PWWP domain that specifically binds trimethylated 'Lys-36' of histone H3 (H3K36me3): early recruitment to chromatin to be replicated allowing a quick identification of mismatch repair to initiate the DNA mismatch repair reaction.